Organism: Homo sapiens
Source: PhosphoSitePlus regulatory sites

Modified sites with a known effect (1):
- T171 phosphorylation: QAGNMLGtACGTPGY | domain Pkinase | function: enzymatic activity, inhibited; enzymatic activity, induced | process: signaling pathway regulation | note: ERK1/2, MAPK activity inhibited | PMID 21325639; 24552815

Protein: PNCK (pregnancy up-regulated nonubiquitous CaM kinase)
Protein type: EC 2.7.11.17; KINASE; Kinase, protein; Protein kinase, CAMK; Protein kinase, Ser/Thr (non-receptor)
UniProt: Q6P2M8
